Simplified model of ABA signaling in guard cells
The Dual Role of Nitric Oxide in Guard Cells: Promoting and Attenuating the ABA and Phospholipid-Derived Signals Leading to the Stomatal Closure. Ana M. Laxalt, et al. Front Plant Sci. 2016;7:476. PMC4830826, Figure 1

A simplified model of ABA signaling in guard cells. Nitric oxide (NO) promotes and attenuates the ABA-induced and phospholipid-mediated stomatal closure. The positive ABA-stimulus inducing the stomatal closure and involving NO and phospholipid-derived signals are in green. The negative effects of NO linked to post-translational modifications of proteins and attenuating the ABA signaling are in red. The model shows that ABA binds to its receptor pyrabactin resistance/regulatory component and recruits the protein phosphatase 2C [ABA-PYL/PYR/RCAR-PP2C], resulting in the activation of the kinase open stomata 1 (OST1). Then, OST1 phosphorylates and activates NADPH oxidase (NADPHox), with the consequent generation of reactive oxygen species (ROS) and downstream, the formation of NO through the enzymatic activities nitrate reductase (NR) and NO synthase-like (NOS-like). NO induces the formation of phosphatidic acid (PA) via the activation of phospholipase C (PLC) and phospholipase D (PLD) by a still unknown mechanism. PA in turn activates NADPHox and inhibits PP2C and inward-rectifying K+ (IK, in) channels. The activity of PLC also generates inositol phosphates (IP3∕6) contributing to the release of Ca2+ from intracellular stores through endomembranes Ca2+-channels (EM Ca2+ Ch). The increase of cytosolic Ca2+ concentration ([Ca2+]cyt) activates slow -anion channels (SLAC) which also inhibits IK, in. The production of ROS also participates in the regulation of [Ca2+]cyt through the activation of plasma membrane Ca2+ channels (PM Ca2+ Ch). The model also shows a pathway proposing that ABA is able to induce the production of NO via the dephosphorylation and activation of NR through the activity of protein phosphatase 2A (PP2A) (Heidari et al., ). The attenuating effects of NO by breaking the ABA stimulus include the inhibition and degradation of the ABA receptor PYL/PYR/RCAR through the nitration of Tyr residues (Tyr-NO), and the inactivation of OST1 and NADPHox via S-nitrosylation (S-NO).
